# 2,6-Dihydroxypseudooxynicotine
KEGG compound C15986
Also called: 1-(2,6-Dihydroxypyridin-3-yl)-4-(methylamino)butan-1-one

Properties:
* Formula: C10H14N2O3
* Exact mass: 210.1004
* Mol weight: 210.23

Reactions:
* 6-Hydroxypseudooxynicotine + Acceptor + H2O <=> 2,6-Dihydroxypseudooxynicotine + Reduced acceptor (R07514, EC 1.5.99.14)
* 2,6-Dihydroxypseudooxynicotine + H2O <=> 2,6-Dihydroxypyridine + 4-Methylaminobutyrate (R07515, EC 3.7.1.19)
* 2,6-Dihydroxypseudooxynicotine <=> 2,6-Dihydroxy-N-methylmyosmine + H2O (R07947)

Pathways:
* Nicotinate and nicotinamide metabolism (map00760)
* Metabolic pathways (map01100)
* Microbial metabolism in diverse environments (map01120)

Modules:
* Nicotine degradation, pyridine pathway, nicotine => 2,6-dihydroxypyridine/succinate semialdehyde (M00810)

Cross-references:
* PubChem: 47205299
* ChEBI: 28220
* J-GLOBAL: J1.264.111G
